Silymarin (part 2 of 3)
Rattus norvegicus, Comparative Toxicogenomics Database, MeSH D012838

- Silymarin inhibits the reaction [[Ethanol results in decreased cholesterol homeostasis] which results in increased abundance of Cholesterol], in Plasma (PMID 27795452)
- Silymarin affects the reaction [[Acetaminophen affects cholesterol metabolic process] which results in increased abundance of Cholesterol], in Serum (PMID 32909844)
- Silymarin inhibits the reaction [[Acetaminophen affects cholesterol metabolic process] which results in increased abundance of Cholesterol, HDL], in Serum (PMID 32909844)
- Silymarin inhibits the reaction [[Acetaminophen affects cholesterol metabolic process] which results in increased abundance of Cholesterol, LDL], in Serum (PMID 32909844)
- Silymarin inhibits the reaction [[[Cadmium Chloride co-treated with Cadmium] affects cholesterol metabolic process] which results in decreased abundance of Cholesterol, HDL], in Serum (PMID 36718047)
- Silymarin inhibits the reaction [[[Cadmium Chloride co-treated with Cadmium] affects cholesterol metabolic process] which results in increased abundance of Cholesterol], in Serum (PMID 36718047)
- Silymarin inhibits the reaction [[[Cadmium Chloride co-treated with Cadmium] affects cholesterol metabolic process] which results in increased abundance of Cholesterol, LDL], in Serum (PMID 36718047)
- Silymarin inhibits the reaction [[Diethylnitrosamine co-treated with Carbon Tetrachloride] affects creatinine metabolic process], in Serum (PMID 29923357)
- Silymarin affects the reaction [[Acetaminophen results in increased detection of oxidative stress] which results in decreased abundance of Glutathione], in Liver (PMID 32909844)
- Silymarin affects the reaction [[Acetaminophen results in increased detection of oxidative stress] which results in increased abundance of Malondialdehyde], in Liver (PMID 32909844)
- Silymarin inhibits the reaction [[Carbon Tetrachloride results in increased detection of oxidative stress] which results in increased abundance of Malondialdehyde], in Liver (PMID 38500399)
- Silymarin inhibits the reaction [[Ethanol affects detection of oxidative stress] which results in increased abundance of 8-Hydroxy-2'-Deoxyguanosine], in Liver (PMID 34346143)
- [Silymarin co-treated with Succimer] inhibits the reaction [lead acetate results in increased DNA catabolic process, endonucleolytic], in Lymphocytes (PMID 26078282)
- Silymarin inhibits the reaction [Carbon Tetrachloride results in increased DNA catabolic process, endonucleolytic], in Liver (PMID 38500399)
- Silymarin inhibits the reaction [lead acetate results in increased DNA catabolic process, endonucleolytic], in Lymphocytes (PMID 26078282)
- Silymarin inhibits the reaction [Carbon Tetrachloride results in increased DNA modification], in Liver (PMID 29129047)
- Silymarin inhibits the reaction [[Carbon Tetrachloride results in increased DNA modification] which results in increased abundance of 8-Hydroxy-2'-Deoxyguanosine], in Liver (PMID 29129047)
- Silymarin inhibits the reaction [Carbofuran results in decreased drinking behavior] (PMID 31334637)
- Silymarin inhibits the reaction [Carbofuran results in decreased eating behavior] (PMID 31334637)
- Silymarin inhibits the reaction [nimesulide results in decreased electron transport chain], in Mitochondria, Liver (PMID 22509279)
- Silymarin inhibits the reaction [Carbon Tetrachloride results in increased extracellular matrix assembly], in Liver (PMID 38500399)
- Silymarin inhibits the reaction [Cisplatin results in decreased glutathione biosynthetic process], in Kidney (PMID 27616468)
- Silymarin inhibits the reaction [manganese chloride results in decreased glutathione biosynthetic process], in Cerebral Cortex (PMID 20503066)
- Silymarin inhibits the reaction [Manganese results in decreased glutathione biosynthetic process], in Kidney (PMID 23339144)
- Silymarin inhibits the reaction [Acrylamide affects glutathione metabolic process], in PC12 Cells (PMID 28137608)
- Silymarin inhibits the reaction [[Acrylamide affects glutathione metabolic process] which results in decreased abundance of Glutathione], in PC12 Cells (PMID 28137608)
- Silymarin inhibits the reaction [[[Cadmium Chloride results in increased abundance of Cadmium] which affects glutathione metabolic process] which results in decreased abundance of Glutathione], in Liver (PMID 36718047)
- Silymarin inhibits the reaction [Carbon Tetrachloride affects glutathione metabolic process], in Liver (PMID 25410024)
- Silymarin inhibits the reaction [[Carbon Tetrachloride affects glutathione metabolic process] which results in decreased abundance of Glutathione], in Liver (PMID 25410024)
- Silymarin inhibits the reaction [Carbon Tetrachloride results in increased glutathione metabolic process], in Liver (PMID 29129047)
- Silymarin inhibits the reaction [[Carbon Tetrachloride results in increased glutathione metabolic process] which results in decreased abundance of Glutathione], in Liver (PMID 29129047)
- Silymarin inhibits the reaction [Doxorubicin results in increased glutathione metabolic process], in Liver (PMID 26335259)
- Silymarin inhibits the reaction [[Doxorubicin results in increased glutathione metabolic process] which results in decreased abundance of Glutathione], in Liver (PMID 26335259)
- Silymarin inhibits the reaction [nimesulide results in increased glutathione metabolic process], in Mitochondria, Liver (PMID 22509279)
- Silymarin inhibits the reaction [[nimesulide results in increased glutathione metabolic process] which results in decreased abundance of Glutathione], in Mitochondria, Liver (PMID 22509279)
- Silymarin inhibits the reaction [Testosterone affects glutathione metabolic process], in Prostate (PMID 23500659)
- Silymarin inhibits the reaction [[Thioacetamide affects glutathione metabolic process] which results in decreased abundance of Glutathione], in Liver (PMID 33503444)
- Silymarin inhibits the reaction [Carbofuran results in decreased glutathione peroxidase activity], in Liver (PMID 31334637, 31696704)
- Silymarin inhibits the reaction [Cisplatin results in decreased glutathione peroxidase activity], in Kidney (PMID 27616468)
- Silymarin inhibits the reaction [[Diethylnitrosamine co-treated with Carbon Tetrachloride] results in decreased glutathione peroxidase activity], in Liver (PMID 29923357)
- Silymarin inhibits the reaction [Indomethacin results in decreased glutathione peroxidase activity], in Stomach (PMID 28648817)
- Silymarin inhibits the reaction [manganese chloride results in decreased glutathione peroxidase activity], in Cerebral Cortex (PMID 20503066)
- Silymarin inhibits the reaction [Manganese results in decreased glutathione peroxidase activity], in Kidney (PMID 23339144)
- Silymarin inhibits the reaction [Thioacetamide results in decreased glutathione peroxidase activity], in Liver (PMID 38504479)
- Silymarin inhibits the reaction [[Diethylnitrosamine co-treated with Carbon Tetrachloride] results in decreased glutathione transferase activity], in Liver (PMID 29923357)
- Silymarin inhibits the reaction [Thioacetamide results in increased glutathione transferase activity], in Liver (PMID 38504479)
- Silymarin inhibits the reaction [Manganese results in increased hydrogen peroxide biosynthetic process], in Urine (PMID 23339144)
- Silymarin inhibits the reaction [[Cyclophosphamide affects hydrogen peroxide metabolic process] which results in increased abundance of Hydrogen Peroxide], in Serum (PMID 23488790)
- Silymarin inhibits the reaction [[Cyclophosphamide affects hydrogen peroxide metabolic process] which results in increased abundance of Hydrogen Peroxide], in Liver (PMID 23488790)
- Silymarin inhibits the reaction [[Cyclophosphamide affects hydrogen peroxide metabolic process] which results in increased abundance of Hydrogen Peroxide], in Kidney (PMID 23488790)
- Silymarin inhibits the reaction [[Cyclophosphamide affects hydrogen peroxide metabolic process] which results in increased abundance of Hydrogen Peroxide], in Spleen (PMID 23488790)
- Silymarin affects inflammatory response, in Hippocampus (PMID 22354081)
- Silymarin inhibits the reaction [Thioacetamide results in increased inflammatory response], in Liver (PMID 33503444)
- Silymarin inhibits the reaction [Carbofuran results in increased lactate dehydrogenase activity], in Serum (PMID 31334637, 31696704)
- [[Silymarin results in decreased response to wounding] which results in increased negative regulation of transferase activity] which results in decreased L-alanine:2-oxoglutarate aminotransferase activity, in Serum (PMID 28358702)
- Silymarin inhibits the reaction [manganese chloride results in decreased L-ascorbic acid biosynthetic process], in Cerebral Cortex (PMID 20503066)
- Silymarin affects the reaction [Acetaminophen results in increased L-aspartate:2-oxoglutarate aminotransferase activity], in Serum (PMID 32909844)
- Silymarin inhibits the reaction [Acetaminophen results in increased L-aspartate:2-oxoglutarate aminotransferase activity], in Serum (PMID 31625388)
- Silymarin inhibits the reaction [[Cadmium Chloride results in increased abundance of Cadmium] which results in increased L-aspartate:2-oxoglutarate aminotransferase activity], in Serum (PMID 36718047)
- Silymarin inhibits the reaction [Carbofuran results in increased L-aspartate:2-oxoglutarate aminotransferase activity], in Serum (PMID 31334637, 31696704)
- Silymarin inhibits the reaction [[Diethylnitrosamine co-treated with Carbon Tetrachloride] results in decreased L-aspartate:2-oxoglutarate aminotransferase activity], in Serum (PMID 29923357)
- Silymarin inhibits the reaction [Thioacetamide results in increased L-aspartate:2-oxoglutarate aminotransferase activity], in Serum (PMID 38504479)
- Silymarin results in decreased L-aspartate:2-oxoglutarate aminotransferase activity, in Serum (PMID 29923357)
- Silymarin affects the reaction [Acetaminophen results in increased leukocyte migration involved in inflammatory response], in Liver (PMID 32909844)
- Silymarin inhibits the reaction [[Cadmium Chloride results in increased abundance of Cadmium] which results in increased leukocyte migration involved in inflammatory response], in Liver (PMID 36718047)
- Silymarin inhibits the reaction [Carbon Tetrachloride results in increased leukocyte migration involved in inflammatory response], in Hepatocytes (PMID 38500399)
- Silymarin inhibits the reaction [Alcohols results in increased lipid biosynthetic process], in Adipose Tissue, White (PMID 26115886)
- Silymarin inhibits the reaction [Alcohols results in increased lipid biosynthetic process], in Liver (PMID 26115886)
- Silymarin inhibits the reaction [[Carbofuran results in increased lipid catabolic process] which results in increased abundance of Malondialdehyde], in Liver (PMID 31334637, 31696704)
- Silymarin inhibits the reaction [Cisplatin results in increased lipid catabolic process], in Kidney (PMID 27616468)
- Silymarin inhibits the reaction [Diclofenac results in increased lipid catabolic process], in Liver (PMID 28535741)
- Silymarin inhibits the reaction [Diclofenac results in increased lipid catabolic process], in Serum (PMID 28535741)
- Silymarin inhibits the reaction [[Diethylnitrosamine co-treated with Carbon Tetrachloride] results in increased lipid catabolic process], in Liver (PMID 29923357)
- Silymarin inhibits the reaction [[Ethanol affects lipid catabolic process] which results in increased abundance of Lipid Peroxides], in Liver (PMID 34346143)
- Silymarin inhibits the reaction [Indomethacin results in increased lipid catabolic process], in Stomach (PMID 28648817)
- Silymarin inhibits the reaction [manganese chloride results in increased lipid catabolic process], in Cerebral Cortex (PMID 20503066)
- Silymarin inhibits the reaction [Manganese results in increased lipid catabolic process], in Kidney (PMID 23339144)
- Silymarin inhibits the reaction [[Thioacetamide affects lipid catabolic process] which results in increased abundance of Malondialdehyde], in Liver (PMID 33503444)
- Silymarin inhibits the reaction [Carbon Tetrachloride results in increased lipid droplet formation], in Hepatocytes (PMID 38500399)
- Silymarin inhibits the reaction [[Dietary Fats co-treated with Sucrose] results in increased lipid droplet formation], in Liver (PMID 31175915)
- Silymarin affects lipid oxidation, in Hippocampus (PMID 22354081)
- Silymarin inhibits the reaction [Acrylamide results in increased lipid oxidation], in PC12 Cells (PMID 28137608)
- Silymarin inhibits the reaction [[Acrylamide results in increased lipid oxidation] which results in increased abundance of Malondialdehyde], in PC12 Cells (PMID 28137608)
- Silymarin inhibits the reaction [[[Cadmium Chloride results in increased abundance of Cadmium] which affects lipid oxidation] which results in increased abundance of Malondialdehyde], in Liver (PMID 36718047)
- Silymarin inhibits the reaction [Carbofuran results in increased lipid oxidation], in Liver (PMID 34264070)
- Silymarin inhibits the reaction [[Carbofuran results in increased lipid oxidation] which results in increased abundance of Malondialdehyde], in Liver (PMID 34264070)
- Silymarin inhibits the reaction [Carbon Tetrachloride results in increased lipid oxidation], in Liver (PMID 25410024, 29129047)
- Silymarin inhibits the reaction [[Carbon Tetrachloride results in increased lipid oxidation] which results in increased abundance of Malondialdehyde], in Liver (PMID 25410024, 29129047)
- Silymarin inhibits the reaction [Doxorubicin results in increased lipid oxidation], in Liver (PMID 26335259)
- Silymarin inhibits the reaction [[Doxorubicin results in increased lipid oxidation] which results in increased abundance of Malondialdehyde], in Liver (PMID 26335259)
- Silymarin inhibits the reaction [Ethanol results in increased lipid oxidation], in Liver (PMID 27795452)
- Silymarin inhibits the reaction [[Ethanol results in increased lipid oxidation] which results in increased abundance of Malondialdehyde], in Liver (PMID 27795452)
- Silymarin inhibits the reaction [nimesulide results in increased lipid oxidation], in Mitochondria, Liver (PMID 22509279)
- Silymarin inhibits the reaction [nimesulide results in increased lipid oxidation], in Liver, Cytosol (PMID 22509279)
- Silymarin inhibits the reaction [[nimesulide results in increased lipid oxidation] which results in increased abundance of Malondialdehyde], in Mitochondria, Liver (PMID 22509279)
- Silymarin inhibits the reaction [[nimesulide results in increased lipid oxidation] which results in increased abundance of Malondialdehyde], in Liver, Cytosol (PMID 22509279)
- Silymarin inhibits the reaction [[Thiamethoxam results in increased lipid oxidation] which results in increased abundance of Malondialdehyde], in Cerebral Cortex (PMID 36958429)
- Silymarin inhibits the reaction [Thioacetamide results in increased lipid oxidation], in Liver (PMID 32278740)
- Silymarin inhibits the reaction [[Thioacetamide results in increased lipid oxidation] which results in increased abundance of Malondialdehyde], in Liver (PMID 32278740)
- Silymarin results in increased liver regeneration, in Liver (PMID 28358702)
- Silymarin inhibits the reaction [Carbofuran results in decreased maintenance of cell number], in Erythrocytes (PMID 34264070)
- Silymarin inhibits the reaction [nimesulide results in decreased maintenance of protein location in mitochondrion], in Liver (PMID 22509279)
- Silymarin inhibits the reaction [[nimesulide results in decreased maintenance of protein location in mitochondrion] which affects the localization of AIFM1 protein], in Liver (PMID 22509279)
- Silymarin inhibits the reaction [[nimesulide results in decreased maintenance of protein location in mitochondrion] which affects the localization of CYCS protein], in Liver (PMID 22509279)
- Silymarin inhibits the reaction [[nimesulide results in decreased maintenance of protein location in mitochondrion] which affects the localization of ENDOG protein], in Liver (PMID 22509279)
- Silymarin inhibits the reaction [[Cyclophosphamide affects membrane lipid catabolic process] which results in increased abundance of Malondialdehyde], in Liver (PMID 23488790)
- Silymarin inhibits the reaction [[Cyclophosphamide affects membrane lipid catabolic process] which results in increased abundance of Malondialdehyde], in Kidney (PMID 23488790)
- Silymarin inhibits the reaction [[Cyclophosphamide affects membrane lipid catabolic process] which results in increased abundance of Malondialdehyde], in Spleen (PMID 23488790)
- Silymarin inhibits the reaction [Valproic Acid results in increased membrane lipid catabolic process], in Liver (PMID 35543257)
- Silymarin results in decreased membrane lipid catabolic process, in Liver (PMID 3789688)
- Silymarin inhibits the reaction [Carbofuran results in increased monocyte proliferation], in Monocytes (PMID 34264070)
- Silymarin inhibits the reaction [[Diethylnitrosamine co-treated with Carbon Tetrachloride] results in increased necrotic cell death], in Liver, Hepatocytes (PMID 29923357)
- Silymarin inhibits the reaction [Thioacetamide results in increased necrotic cell death], in Liver (PMID 38504479)
- Silymarin results in increased necrotic cell death, in Hepatocytes (PMID 33503444)
- Silymarin inhibits the reaction [Testosterone affects negative regulation of catalase activity], in Prostate (PMID 23500659)
- Silymarin inhibits the reaction [Carbofuran results in increased negative regulation of cell size], in Blood Platelets (PMID 34264070)
- Silymarin inhibits the reaction [Testosterone affects negative regulation of cysteine-type endopeptidase activity], in Prostate (PMID 23500659)
- Silymarin inhibits the reaction [Carbofuran results in increased negative regulation of glutathione peroxidase activity], in Liver (PMID 34264070)
- Silymarin inhibits the reaction [Carbon Tetrachloride results in increased negative regulation of glutathione peroxidase activity], in Liver (PMID 29129047)
- Silymarin inhibits the reaction [nimesulide results in increased negative regulation of glutathione peroxidase activity], in Mitochondria, Liver (PMID 22509279)
- Silymarin inhibits the reaction [nimesulide results in increased negative regulation of glutathione peroxidase activity], in Liver, Cytosol (PMID 22509279)
- Silymarin affects negative regulation of interleukin-1 beta production, in Hippocampus (PMID 22354081)
- Silymarin inhibits the reaction [Carbofuran results in increased negative regulation of multicellular organism growth], in Body Regions (PMID 34264070)
- Silymarin inhibits the reaction [Carbon Tetrachloride results in increased negative regulation of multicellular organism growth], in Body Regions (PMID 29129047)
- Silymarin inhibits the reaction [Carbofuran results in increased negative regulation of platelet formation], in Blood Platelets (PMID 34264070)
- Silymarin inhibits the reaction [Carbofuran results in increased negative regulation of superoxide dismutase activity], in Liver (PMID 34264070)
- Silymarin inhibits the reaction [Carbon Tetrachloride results in increased negative regulation of superoxide dismutase activity], in Liver (PMID 29129047)
- Silymarin inhibits the reaction [nimesulide results in increased negative regulation of superoxide dismutase activity], in Mitochondria, Liver (PMID 22509279)
- Silymarin inhibits the reaction [nimesulide results in increased negative regulation of superoxide dismutase activity], in Liver, Cytosol (PMID 22509279)
- Silymarin inhibits the reaction [Thioacetamide results in increased negative regulation of superoxide dismutase activity], in Liver (PMID 32278740, 34436826)
- [Silymarin results in decreased response to wounding] which results in increased negative regulation of transferase activity, in Serum (PMID 28358702)
- Silymarin inhibits the reaction [nimesulide results in increased nicotinamide nucleotide metabolic process], in Mitochondria, Liver (PMID 22509279)
- Silymarin inhibits the reaction [[nimesulide results in increased nicotinamide nucleotide metabolic process] which results in increased oxidation of NAD], in Mitochondria, Liver (PMID 22509279)
- Silymarin inhibits the reaction [[nimesulide results in increased nicotinamide nucleotide metabolic process] which results in increased oxidation of NADP], in Mitochondria, Liver (PMID 22509279)
- Silymarin inhibits the reaction [Cisplatin results in increased nitric oxide biosynthetic process], in Kidney (PMID 27616468)
- Silymarin affects nitric oxide metabolic process, in Hippocampus (PMID 22354081)
- Silymarin affects the reaction [[Acetaminophen affects nitric oxide metabolic process] which results in increased abundance of Nitric Oxide], in Liver (PMID 32909844)
- Silymarin inhibits the reaction [Cyclophosphamide results in increased positive regulation of alkaline phosphatase activity], in Liver (PMID 23488790)
- Silymarin inhibits the reaction [Cyclophosphamide results in increased positive regulation of alkaline phosphatase activity], in Spleen (PMID 23488790)
- Silymarin inhibits the reaction [Doxorubicin results in increased positive regulation of apoptotic process], in Myocytes, Cardiac (PMID 26335259)
- Silymarin inhibits the reaction [Acrylamide results in increased positive regulation of cell death], in PC12 Cells (PMID 28137608)
- Silymarin inhibits the reaction [Testosterone affects positive regulation of cell population proliferation], in Prostate (PMID 23500659)
- Silymarin inhibits the reaction [Carbofuran results in increased positive regulation of cell size], in Erythrocytes (PMID 34264070)
- Silymarin inhibits the reaction [Carbofuran results in increased positive regulation of cellular extravasation], in Liver, Leukocytes (PMID 34264070)
- Silymarin inhibits the reaction [Doxorubicin results in increased positive regulation of cellular extravasation], in Liver, Lymphocytes (PMID 26335259)
- Silymarin results in increased positive regulation of cilium beat frequency involved in ciliary motility, in Trachea, Cells, Cultured, Cilia (PMID 22411727)
- Silymarin inhibits the reaction [Valproic Acid results in increased positive regulation of inflammatory response], in Liver (PMID 35543257)
- Silymarin affects positive regulation of interleukin-1 beta production, in Hippocampus (PMID 22354081)
- Silymarin inhibits the reaction [Ethanol results in increased positive regulation of lipid storage], in Liver (PMID 27795452)
- Silymarin inhibits the reaction [Thioacetamide results in increased positive regulation of macrophage activation], in Liver, Kupffer Cells (PMID 32278740)
- Silymarin inhibits the reaction [nimesulide results in increased positive regulation of mitochondrial depolarization], in Mitochondria, Liver (PMID 22509279)
- Silymarin inhibits the reaction [nimesulide results in increased positive regulation of mitochondrial membrane permeability], in Mitochondria, Liver (PMID 22509279)
- Silymarin inhibits the reaction [Doxorubicin results in increased positive regulation of necrotic cell death], in Hepatocytes (PMID 26335259)
- Silymarin inhibits the reaction [Valproic Acid results in increased positive regulation of necrotic cell death], in Liver (PMID 35543257)
- Silymarin promotes the reaction [Acrylamide results in increased positive regulation of protein import into nucleus], in PC12 Cells (PMID 28137608)
- Silymarin promotes the reaction [[Acrylamide results in increased positive regulation of protein import into nucleus] which affects the localization of NFE2L2 protein], in PC12 Cells (PMID 28137608)
- Silymarin inhibits the reaction [Cyclophosphamide results in increased positive regulation of protein oxidation], in Liver (PMID 23488790)
- Silymarin inhibits the reaction [Cyclophosphamide results in increased positive regulation of protein oxidation], in Kidney (PMID 23488790)
- Silymarin inhibits the reaction [Cyclophosphamide results in increased positive regulation of protein oxidation], in Spleen (PMID 23488790)
- Silymarin inhibits the reaction [Acrylamide results in increased positive regulation of reactive oxygen species biosynthetic process], in PC12 Cells (PMID 28137608)
- Silymarin inhibits the reaction [nimesulide results in increased positive regulation of reactive oxygen species biosynthetic process], in Mitochondria, Liver (PMID 22509279)
- Silymarin inhibits the reaction [nimesulide results in increased positive regulation of superoxide anion generation], in Mitochondria, Liver (PMID 22509279)
- Silymarin inhibits the reaction [Carbon Tetrachloride results in decreased positive regulation of superoxide dismutase activity], in Liver (PMID 25410024)
- Silymarin inhibits the reaction [Doxorubicin results in decreased positive regulation of superoxide dismutase activity], in Liver (PMID 26335259)
- Silymarin inhibits the reaction [[Cadmium Chloride results in increased abundance of Cadmium] which results in increased protein-glutamine gamma-glutamyltransferase activity], in Serum (PMID 36718047)
- Silymarin inhibits the reaction [manganese chloride results in increased protein oxidation], in Cerebral Cortex (PMID 20503066)
- Silymarin inhibits the reaction [Manganese results in increased protein oxidation], in Kidney (PMID 23339144)
- Silymarin inhibits the reaction [nimesulide results in increased protein oxidation], in Mitochondria, Liver (PMID 22509279)
- Silymarin inhibits the reaction [nimesulide results in increased protein oxidation], in Liver, Cytosol (PMID 22509279)
- Silymarin inhibits the reaction [nimesulide results in increased reactive nitrogen species metabolic process], in Mitochondria, Liver (PMID 22509279)
- Silymarin inhibits the reaction [[nimesulide results in increased reactive nitrogen species metabolic process] which results in increased abundance of Reactive Nitrogen Species], in Mitochondria, Liver (PMID 22509279)
- Silymarin inhibits the reaction [[Cyclophosphamide affects reactive oxygen species metabolic process] which results in increased abundance of Reactive Oxygen Species], in Serum (PMID 23488790)
- Silymarin inhibits the reaction [[Cyclophosphamide affects reactive oxygen species metabolic process] which results in increased abundance of Reactive Oxygen Species], in Liver (PMID 23488790)
- Silymarin inhibits the reaction [[Cyclophosphamide affects reactive oxygen species metabolic process] which results in increased abundance of Reactive Oxygen Species], in Kidney (PMID 23488790)
- Silymarin inhibits the reaction [[Cyclophosphamide affects reactive oxygen species metabolic process] which results in increased abundance of Reactive Oxygen Species], in Spleen (PMID 23488790)
- Silymarin inhibits the reaction [Manganese results in increased reactive oxygen species metabolic process], in Kidney (PMID 23339144)
- Silymarin inhibits the reaction [Testosterone affects regulation of androgen receptor signaling pathway], in Prostate (PMID 23500659)
- Silymarin inhibits the reaction [Testosterone affects regulation of intracellular estrogen receptor signaling pathway], in Prostate (PMID 23500659)
- Silymarin affects response to oxidative stress, in Hippocampus (PMID 22354081)
- Silymarin inhibits the reaction [Testosterone affects response to oxidative stress], in Prostate (PMID 23500659)
- Silymarin results in decreased response to wounding, in Liver (PMID 28358702)
- Silymarin inhibits the reaction [Carbofuran results in decreased superoxide dismutase activity], in Liver (PMID 31696704)
- Silymarin inhibits the reaction [Carbon Tetrachloride results in decreased superoxide dismutase activity], in Liver (PMID 38500399)
- Silymarin inhibits the reaction [[Diethylnitrosamine co-treated with Carbon Tetrachloride] results in decreased superoxide dismutase activity], in Liver (PMID 29923357)
- Silymarin inhibits the reaction [Indomethacin results in decreased superoxide dismutase activity], in Stomach (PMID 28648817)
- Silymarin inhibits the reaction [manganese chloride results in decreased superoxide dismutase activity], in Cerebral Cortex (PMID 20503066)
- Silymarin inhibits the reaction [Manganese results in decreased superoxide dismutase activity], in Kidney (PMID 23339144)
- Silymarin inhibits the reaction [Thiamethoxam results in decreased superoxide dismutase activity], in Cerebral Cortex (PMID 36958429)
- Silymarin inhibits the reaction [Thioacetamide results in decreased superoxide dismutase activity], in Liver (PMID 33503444, 38504479)
- Silymarin inhibits the reaction [Carbofuran results in increased triglyceride biosynthetic process], in Serum (PMID 31334637)
- Silymarin inhibits the reaction [[Dietary Fats co-treated with Sucrose] results in increased triglyceride biosynthetic process], in Serum (PMID 31175915)
- Silymarin inhibits the reaction [Carbofuran results in decreased triglyceride homeostasis], in Serum (PMID 34264070)
- Silymarin inhibits the reaction [[Carbofuran results in decreased triglyceride homeostasis] which results in increased abundance of Triglycerides], in Serum (PMID 34264070)
- Silymarin inhibits the reaction [Carbon Tetrachloride results in decreased triglyceride homeostasis], in Liver (PMID 29129047)
- Silymarin inhibits the reaction [[Carbon Tetrachloride results in decreased triglyceride homeostasis] which results in increased abundance of Triglycerides], in Liver (PMID 29129047)
- Silymarin inhibits the reaction [Ethanol results in decreased triglyceride homeostasis], in Plasma (PMID 27795452)
- Silymarin inhibits the reaction [Ethanol results in decreased triglyceride homeostasis], in Liver (PMID 27795452)
- Silymarin inhibits the reaction [[Ethanol results in decreased triglyceride homeostasis] which results in increased abundance of Triglycerides], in Plasma (PMID 27795452)
- Silymarin inhibits the reaction [[Ethanol results in decreased triglyceride homeostasis] which results in increased abundance of Triglycerides], in Liver (PMID 27795452)
